Decrease, Glucose uptake
Key event 1951, AOP-Wiki

Level of organisation: Cellular
Upstream events: Decrease, GLUT4
Downstream events: Abnormal, Glucose homeostasis

Part of:
- Increased tumor necrosis factor (TNF) leading to increased risk of gestational diabetes mellitus (GDM) (AOP 431, as key event)